uroporphyrinogen III synthase (Uroporphyrinogen-III synthase, hemD, UniProt P09126)

Organism: Escherichia coli K-12
EC: 4.2.1.75

Reactions catalysed
Hydroxymethylbilane => Water + Uroporphyrinogen III

Function
Involved in uroporphyrinogen-III synthase activity. Catalyzes cyclization of the linear tetrapyrrole, hydroxymethylbilane, to the macrocyclic uroporphyrinogen III.